Organism: Shewanella baltica (strain OS195)

Sub-pathway: D-glyceraldehyde 3-phosphate and glycerone phosphate from D-glucose
Step 2 of 4: Glucose-6-phosphate isomerase, gene pgi (Sbal195_1144), UniProt A9L4T5, EC 5.3.1.9
  alpha-D-glucose 6-phosphate = beta-D-fructose 6-phosphate [RHEA:11816]
  Location: Cytoplasm
  Function: Catalyzes the reversible isomerization of glucose-6-phosphate to fructose-6-phosphate.
  Evidence for the pathway: by sequence model

Sub-pathway: D-glyceraldehyde 3-phosphate from glycerone phosphate
Step 1 of 1: Triosephosphate isomerase, gene tpiA (Sbal195_3421), UniProt A9KZX5, EC 5.3.1.1
  D-glyceraldehyde 3-phosphate = dihydroxyacetone phosphate [RHEA:18585]
  Location: Cytoplasm
  Function: Involved in the gluconeogenesis. Catalyzes stereospecifically the conversion of dihydroxyacetone phosphate (DHAP) to D-glyceraldehyde-3-phosphate (G3P).
  Evidence for the pathway: by sequence model

Sub-pathway: pyruvate from D-glyceraldehyde 3-phosphate
Step 2 of 5: Phosphoglycerate kinase, gene pgk (Sbal195_3657), UniProt A9L1M3, EC 2.7.2.3
  (2R)-3-phosphoglycerate + ATP = (2R)-3-phospho-glyceroyl phosphate + ADP [RHEA:14801]
  Location: Cytoplasm
  Evidence for the pathway: by sequence model
Step 3 of 5: 2,3-bisphosphoglycerate-independent phosphoglycerate mutase, gene gpmI (Sbal195_0047), UniProt A9KUB8, EC 5.4.2.12
  (2R)-2-phosphoglycerate = (2R)-3-phosphoglycerate [RHEA:15901]
  Cofactors: Mn(2+)
  Evidence for the pathway: by sequence model
Step 4 of 5: Enolase, gene eno (Sbal195_3279), UniProt A9KYH0, EC 4.2.1.11
  (2R)-2-phosphoglycerate = phosphoenolpyruvate + H2O [RHEA:10164]
  Cofactors: Mg(2+)
  Location: Cytoplasm. Secreted. Cell surface
  Evidence for the pathway: by sequence model

Pathway: glycolysis (carbohydrate degradation) in Shewanella baltica (strain OS195).
